OptFlux repository model AraGEM: Triose phosphate trasnlocator (glyceroneP)
Organism: Arabidopsis thaliana
1 reaction and 1 gene.

1. TCP8
   Glycerone phosphate_c [cytosol] <-> Glycerone phosphate_p [plastid]
   Genes: CUE1